Data on one enzyme class from the literature (BRENDA)
Reaction: Vanillyl alcohol + maltose = 4-hydroxy-3-methoxybenzyl alpha-D-glucopyranoside + D-glucose

Velickovic, D.; Dimitrijevic, A.; Bihelovic, F.; Bezbradica, D.; Knezevic-Jugovic, Z.; Milosavic, N. Novel glycoside of vanillyl alcohol, 4-hydroxy-3-methoxybenzyl-alpha-D-glucopyranoside: study of enzymatic synthesis, in vitro digestion and antioxidant activity (2012), Bioprocess Biosyst. Eng., 35, 1107-1115.
Organisms: Saccharomyces cerevisiae
Substrates and products: vanillyl alcohol + maltose -> 4-hydroxy-3-methoxybenzyl alpha-D-glucopyranoside + D-glucose; vanillyl alcohol + maltose -> vanillyl alcohol alpha-D-glucoside + D-glucose
pH optimum: 6.6
Temperature optimum: 37 °C
Application: medicine (reaction product vanillyl alcohol alpha-D-glucoside shows good antioxidant activity as well as stability in gastrointestinal tract. It is hydrolyzed on brush border membrane of enterocytes, so it can serve in protecting the gastrointestinal system from oxidation); synthesis (at optimum reaction temperature of 37°C, optimal maltose concentration of 60% (w/v), optimal pH 6.6, and optimal concentration of vanillyl alcohol of 158 mM, yield of vanillyl alcohol alpha-D-glucoside is 90 mM with no by product formation. This compound shows good antioxidant activity as well as stability in gastrointestinal tract. It is hydrolyzed on brush border membrane of enterocytes, so it can serve in protecting the gastrointestinal system from oxidation)

Dimitrijevic, A.; Velickovic, D.; Milosavic, N.; Bezbradica, D. Specificity of maltase to maltose in three different directions of reaction: hydrolytic, vanillyl alcohol glucoside and vanillyl alcohol isomaltoside synthesis (2012), Biotechnol. Prog., 28, 1450-1456.
Organisms: Saccharomyces cerevisiae
Reaction and mechanism: vanillyl alcohol + maltose = 4-hydroxy-3-methoxybenzyl alpha-D-glucopyranoside + D-glucose (ping-pong bi-bi mechanism)
Substrates and products: enzyme additionally catalyses the reaction of alpha-glucosidase/maltase, EC 3.2.1.20. The Km value of the enzyme for maltose in the synthetic reaction to vanillyl alcohol alpha-glucoside is about two times smaller than in maltose hydrolysis; vanillyl alcohol + maltose -> vanillyl alcohol alpha-D-glucoside + D-glucose; vanillyl alcohol alpha-D-glucoside + maltose -> vanillyl alcohol alpha-D-isomaltoside + D-glucose (product: at low vanillyl alcohol concentrations up to 50 mM, or if the reaction is prolonged to 3 h at higher concentrations of vanillyl alcohol, additional transglucosylation product vanillyl alcohol alpha-isomaltoside is detected. The transglucosidation takes place at the C6 hydroxyl group of vanillyl alcohol alpha-D-glucoside)
Inhibitors (-): Vanillyl alcohol
Ki: 8.94 mM for Vanillyl alcohol (pH 6.6, 37°C)
KM: 3.09 mM for maltose (synthesis of vanillyl alcohol alpha-D-isomaltoside, pH 6.6, 37°C); 12.96 mM for Vanillyl alcohol (pH 6.6, 37°C); 26.24 mM for vanillyl alcohol alpha-D-glucoside (pH 6.6, 37°C); 46 mM for maltose (synthesis of vanillyl alcohol alpha-glucoside, pH 6.6, 37°C)
Subunits: x * 63000, SDS-PAGE
Molecular weight: 63000 Da (x * 63000, SDS-PAGE)
pH optimum: 6.6
Temperature optimum: 37 °C

Enzyme: EC 2.4.1.B65: 4-hydroxy-3-methoxybenzyl alcohol alpha-D-glucosyltransferase.
Class: Transferases > Glycosyltransferases > Hexosyltransferases
Synonyms: maltase
Velickovic 2012, Protein: MAL12 (P53341)
Velickovic 2012, Names used: maltase
Dimitrijevic 2012, Protein: MAL12 (P53341)
Dimitrijevic 2012, Names used: maltase